glycosyltransferase WbpL (wbpL, PA3145)

Organism: Pseudomonas aeruginosa PAO1
Location: Cytoplasmic Membrane
General function: lipopolysaccharide biosynthetic process, O antigen biosynthetic process
Specific function: transferase activity, transferring glycosyl groups, phospho-N-acetylmuramoyl-pentapeptide-transferase activity, transferase activity, transferring glycosyl groups